RSS1 regulates the cell cycle and maintains meristematic activity under stress conditions in rice
RSS1 regulates the cell cycle and maintains meristematic activity under stress conditions in rice. Daisuke Ogawa, et al. Nat Commun. 2011 Apr;2:278. PMC3104554, Figure 8

RSS1 ensures cell cycle progression, and thereby contributes to the maintenance of meristematic cells under undesirable environmental conditions. RSS1 stability is controlled by the APC/C-26S proteasome pathway, leading to RSS1 accumulation from G1/S to M phase. RSS1 functions primarily at the G1–S transition, possibly through the regulation of protein phosphatase 1 (PP1), which antagonizes the cyclin-dependent protein kinase (CDK) activity. The phosphorylation states of the substrate X are the determinants of G1–S transition (and subsequent cell cycle progression). Under stressful conditions, the G1/S checkpoint is conducted by cyclin-dependent kinase inhibitor (CKI) to inhibit the CDK activity that leads to a restrained transition to S phase, whereas RSS1 sustains cell cycle progression to balance cell division with cell differentiation. Defects in the cell cycle progression in rss1 plants affect, at least, the maintenance of proliferative tissues in the roots and the number of dividing cells and the organization of the shoot apical meristems. The latter interferes with cytokinin metabolism, which in turn influences cell division control and anti-senescence activity. Taken together, the role of RSS1 is essential for growth and viability under stressful conditions.

Candidate Homo sapiens genes, from OCR of the figure and alias matching: CDK20, CDK11B, CDKL3, CDKL4, CDKL2, CDK1, CDK15, CDK8, CDK11A, CDKL1, CDK7, CDK19, CDKL5, CDK18, CDK10, CDK12, CDK9, CDK4, CDK13, CHKA, CDK16, CDK14, CDK3, CDK5, CDK6, CDK2, CDK17
